Depression, Estrogens, and Neuroinflammation: A Preclinical Review of Ketamine Treatment for Mood Disorders in Women
Depression, Estrogens, and Neuroinflammation: A Preclinical Review of Ketamine Treatment for Mood Disorders in Women. Collin Gagne, et al. Front Psychiatry. 2021;12:797577. PMC8804176, F2

The differential roles of ovarian hormones in the microglial immune response. PGRMC1 activation induces microglial activation whereas PR and E2 quiesces it. PGRMC1 binds to progesterone leading to the inhibition of neurite outgrowth, microglia activation through the expression of CD11b and CD18, and the inhibition of BDNF. Conversely, GPER1 activation by E2 reduced the expression of proinflammatory cytokines TNF-α and IL-1β. In addition, E2 reduces microglial phagocytosis and cell migration through activation of the MAPK pathway and inhibits the release of reactive oxygen species NO and O2−. PR activation also has an anti- inflammatory effect through the inhibition of a various of inflammatory cytokines. Created with BioRender.com.

Candidate Homo sapiens genes, from OCR of the figure and alias matching: PGRMC1, BDNF, GPER1, TLR4
Candidate Mus musculus genes, from OCR of the figure and alias matching: Pgrmc1, Bdnf, Gper1, Tlr4, pr
